jazf1b (ZFIN:ZDB-GENE-041212-56)
GO-CAM causal activity model. Organism: Danio rerio.

Annotated activities:
- jazf1b acts causally upstream of or within cilium assembly [mutant phenotype: PMID 20816938]
- jazf1b acts causally upstream of or within determination of left/right symmetry [mutant phenotype: PMID 20816938]